Organism: Synechococcus sp. (strain ATCC 27144 / PCC 6301 / SAUG 1402/1) (Anacystis nidulans)

Sub-pathway: L-leucine from 3-methyl-2-oxobutanoate
Step 2 of 4: 3-isopropylmalate dehydratase large subunit, gene leuC (syc2197_d), UniProt Q5MZY3, EC 4.2.1.33
  (2R,3S)-3-isopropylmalate = (2S)-2-isopropylmalate [RHEA:32287]
  Cofactors: [4Fe-4S] cluster
  Function: Catalyzes the isomerization between 2-isopropylmalate and 3-isopropylmalate, via the formation of 2-isopropylmaleate.
  Evidence for the pathway: by sequence model
Step 3 of 4: 3-isopropylmalate dehydrogenase, gene leuB (syc2490_c), UniProt Q5MZ40, EC 1.1.1.85
  (2R,3S)-3-isopropylmalate + NAD(+) = 4-methyl-2-oxopentanoate + CO2 + NADH [RHEA:32271]
  Cofactors: Mg(2+), Mn(2+)
  Location: Cytoplasm
  Function: Catalyzes the oxidation of 3-carboxy-2-hydroxy-4-methylpentanoate (3-isopropylmalate) to 3-carboxy-4-methyl-2-oxopentanoate. The product decarboxylates to 4-methyl-2 oxopentanoate.
  Evidence for the pathway: by sequence model

Pathway: L-leucine biosynthesis (amino-acid biosynthesis) in Synechococcus sp. (strain ATCC 27144 / PCC 6301 / SAUG 1402/1) (Anacystis nidulans).
